Transcription factor: FOXA1 (forkhead box A1)
Species: Homo sapiens
Database: CollecTRI
Content: signed transcription factor to target gene interactions collected from curated and text-mined resources

Activated targets (30):
- AFP (alpha fetoprotein): ExTRI, GEREDB, NTNU curated; PMID 10455192, 14521963
- AGR2 (anterior gradient 2, protein disulphide isomerase family member): ExTRI, GEREDB, NTNU curated, TRRUST; PMID 16222343, 20048076
- APOB (apolipoprotein B): ExTRI, NTNU curated, TRRUST; PMID 8441395
- BRCA1 (BRCA1 DNA repair associated): ExTRI, NTNU curated, TRRUST; PMID 16331276
- CCND1 (cyclin D1): ExTRI, NTNU curated; PMID 16980581
- CD274 (CD274 molecule): ExTRI, NTNU curated; PMID 24531377
- CDKN1B (cyclin dependent kinase inhibitor 1B): ExTRI, GEREDB, NTNU curated, SIGNOR; PMID 16331276, 17163418
- CDKN2A (cyclin dependent kinase inhibitor 2A): ExTRI, HTRI, NTNU curated; PMID 19340300, 23443045
- DIO1 (iodothyronine deiodinase 1): ExTRI, NTNU curated; PMID 22067325
- FABP1 (fatty acid binding protein 1): ExTRI, NTNU curated; PMID 23318274
- GCG (glucagon): ExTRI, NTNU curated, TRRUST; PMID 15631623, 15828872, 21824252
- GREB1 (growth regulating estrogen receptor binding 1): ExTRI, IntAct, NTNU curated; PMID 20068169, 25303530
- HSPA1A (heat shock protein family A (Hsp70) member 1A): DoRothEA-A, ExTRI, HTRI, NTNU curated, SIGNOR, TRRUST; PMID 19486887
- HSPA1B (heat shock protein family A (Hsp70) member 1B): SIGNOR; PMID 19486887
- KRT7 (keratin 7): SIGNOR, TRRUST; PMID 20043065
- LMX1A (LIM homeobox transcription factor 1 alpha): ExTRI, GEREDB, NTNU curated; PMID 19607821
- LMX1B (LIM homeobox transcription factor 1 beta): ExTRI, GEREDB, NTNU curated; PMID 19607821
- LOXL2 (lysyl oxidase like 2): SIGNOR; PMID 20043065
- MUC2 (mucin 2, oligomeric mucus/gel-forming): ExTRI, NTNU curated, Pavlidis2021; PMID 18336786
- NES (nestin): ExTRI, GEREDB, NTNU curated; PMID 19916800, 22783724
- NEUROG2 (neurogenin 2): GEREDB, Pavlidis2021; PMID 17596284, 25804738
- NF1 (neurofibromin 1): TRRUST; PMID 8495744
- SFTPB (surfactant protein B): ExTRI, NTNU curated, SIGNOR, TRRUST; PMID 11053014, 12161428, 18003659, 19096034, 9006959
- SHH (sonic hedgehog signaling molecule): ExTRI, NTNU curated; PMID 19916800
- TAT (tyrosine aminotransferase): ExTRI, GEREDB, NTNU curated; PMID 8101632
- TFF1 (trefoil factor 1): DoRothEA-A, ExTRI, GEREDB, NTNU curated, TRRUST; PMID 10073575, 16087863
- TH (tyrosine hydroxylase): ExTRI, GEREDB, NTNU curated; PMID 17596284, 23637192
- TTR (transthyretin): DoRothEA-A, ExTRI, NTNU curated; PMID 11544200, 7862129, 8029022, 8931989, 9512550
- UBE2C (ubiquitin conjugating enzyme E2 C): ExTRI, NTNU curated; PMID 19632176
- UGT2B17 (UDP glucuronosyltransferase family 2 member B17): DoRothEA-A, ExTRI, GEREDB, HTRI, NTNU curated, TRRUST; PMID 20628005, 20736324

Repressed targets (14):
- PPARG (peroxisome proliferator activated receptor gamma): NTNU curated; PMID 21167261
- ABCA1 (ATP binding cassette subfamily A member 1): TRRUST; PMID 24807696
- IL6 (interleukin 6): CytReg, ExTRI, NTNU curated; PMID 19436110, 28270510
- CFTR (CF transmembrane conductance regulator): TRRUST; PMID 24440874
- NKX2-2 (NK2 homeobox 2): ExTRI, GEREDB, NTNU curated; PMID 19607821
- UCP2 (uncoupling protein 2): ExTRI, NTNU curated; PMID 23625627
- RPRM (reprimo, TP53 dependent G2 arrest mediator homolog): ExTRI, NTNU curated, TRRUST; PMID 19917725
- HELT (helt bHLH transcription factor): ExTRI, GEREDB, NTNU curated; PMID 19607821
- SNAI2 (snail family transcriptional repressor 2): ExTRI, NTNU curated; PMID 22203039
- SERPINC1 (serpin family C member 1): TRRUST; PMID 8910619
- NR3C1 (nuclear receptor subfamily 3 group C member 1): GEREDB; PMID 15748903
- AR (androgen receptor): GEREDB, SIGNOR; PMID 18178153, 24875621
- BCL2 (BCL2 apoptosis regulator): DoRothEA-A, ExTRI, HTRI, NTNU curated, SIGNOR, TRRUST; PMID 19127412
- ELF3 (E74 like ETS transcription factor 3): NTNU curated; PMID 23266329

Targets with no sign in the literature, counted as activated by default (27):
- ALB (albumin): ExTRI, NTNU curated; PMID 14521963, 8455618
- BMP2 (bone morphogenetic protein 2): GEREDB; PMID 17513867
- BPIFA4P (BPI fold containing family A member 4, pseudogene): ExTRI, NTNU curated; PMID 18172302
- CCNG2 (cyclin G2): ExTRI, NTNU curated, TRRUST; PMID 22596188
- CEBPA (CCAAT enhancer binding protein alpha): DoRothEA-A, HTRI; PMID 19074951
- ELK4 (ETS transcription factor ELK4): ExTRI, NTNU curated; PMID 18469865
- EN1 (engrailed homeobox 1): GEREDB; PMID 17596284
- ESR1 (estrogen receptor 1): DoRothEA-A, GEREDB, TRRUST; PMID 20501593, 21572391, 24290378
- FOXC1 (forkhead box C1): IntAct; PMID 25303530
- G6PC2 (glucose-6-phosphatase catalytic subunit 2): GEREDB; PMID 11246869
- HNF1A (HNF1 homeobox A): ExTRI, GEREDB, NTNU curated; PMID 9685261
- HNF4A (hepatocyte nuclear factor 4 alpha): ExTRI, GEREDB, NTNU curated; PMID 9685261
- HOXB13 (homeobox B13): GEREDB; PMID 20018680
- IFI27 (interferon alpha inducible protein 27): DoRothEA-A, HTRI; PMID 16331276
- LCT (lactase): TFactS
- MLXIPL (MLX interacting protein like): ExTRI, GEREDB, NTNU curated; PMID 20534694
- MYC (MYC proto-oncogene, bHLH transcription factor): TRRUST; PMID 24512546
- MYLK (myosin light chain kinase): GEREDB; PMID 10896677
- NKX2-1 (NK2 homeobox 1): TRRUST; PMID 23358112
- NR4A2 (nuclear receptor subfamily 4 group A member 2): GEREDB; PMID 17596284
- PDX1 (pancreatic and duodenal homeobox 1): ExTRI, GEREDB, NTNU curated; PMID 19141476
- RET (ret proto-oncogene): TRRUST; PMID 21947652
- SCGB1A1 (secretoglobin family 1A member 1): ExTRI, NTNU curated; PMID 7755566, 9545321
- SFTPD (surfactant protein D): GEREDB; PMID 16214823
- SLC13A2 (solute carrier family 13 member 2): NTNU curated; PMID 18336786
- TTF1 (transcription termination factor 1): ExTRI, NTNU curated; PMID 23358112
- UGT2B15 (UDP glucuronosyltransferase family 2 member B15): DoRothEA-A, ExTRI, GEREDB, HTRI, NTNU curated, TRRUST; PMID 20736324
